Curated chemical-gene interactions, Comparative Toxicogenomics Database
Organism: Cricetulus griseus

Interactions in context:
- ABCB1A protein results in decreased susceptibility to the compound (PMID 7907587)
- Mitotane inhibits the reaction [ABCB1A protein results in decreased susceptibility to the compound] (PMID 7907587)

Compound: Daunorubicin (MeSH D003630)
